MNXR136887: 3hydroxyacyl-acp dehydratase (c14:0)

Reaction: (2E)-tetradecenoyl-CoA (MNXM1104173) + H2O (WATER) = (3R)-3-Hydroxytetradecanoyl-[acyl-carrier protein] (MNXM728567)
Not balanced or not checked.
Compounds:
- (2E)-tetradecenoyl-CoA (MNXM1104173; chebi:61405), C35H56N7O17P3S, charge -4, SMILES CCCCCCCCCCC/C=C/C(=O)SCCNC(=O)CCNC(=O)[C@H](O)C(C)(C)COP(=O)([O-])OP(=O)([O-])OC[C@H]1O[C@@H](N2C=NC3=C2N=CN=C3N)[C@H](O)[C@@H]1OP(=O)([O-])[O-]
- H2O (WATER; mnx:WATER), H2O, charge 0, SMILES [H]O[H]
- (3R)-3-Hydroxytetradecanoyl-[acyl-carrier protein] (MNXM728567; keggC:C04688), C14H27O2S*, charge 0, SMILES [*]SC(=O)C[C@H](O)CCCCCCCCCCC

The same reaction in each source database:
- ModelSEED rxn12310 (3hydroxyacyl-acp dehydratase (c14:0); C14:0-3HYDROXYACP-DEHYDRATASE-RXN): HMA = H2O + (2E)-Tetradecenoyl-CoA
